A compound

[Properties]
- Formula: C12H22O11
- Exact mass: 342.1162
- Mol weight: 342.30

[Reactions]
- UDP-alpha-D-galactose + D-Glucose <=> UDP + this compound (R00503, EC 2.4.1.22)
- this compound + H2O <=> D-Glucose + beta-D-Galactose (R01100, EC 3.2.1.108, 3.2.1.23)
- this compound + H2O <=> alpha-D-Glucose + D-Galactose (R01678, EC 3.2.1.108, 3.2.1.23)
- this compound + Acceptor <=> 3-Ketolactose + Reduced acceptor (R01680, EC 1.1.99.13)
- Protein N(pi)-phospho-L-histidine + this compound <=> Protein histidine + Lactose 6'-phosphate (R04393, EC 2.7.1.207)
- Lacto-N-tetraose + H2O <=> Lacto-N-biose + this compound (R05166, EC 3.2.1.140)

[Pathways]
- Galactose metabolism (map00052)
- Metabolic pathways (map01100)
- ABC transporters (map02010)
- Phosphotransferase system (PTS) (map02060)
- Carbohydrate digestion and absorption (map04973)

[Classification]
- Compounds with biological roles > Carbohydrates > Oligosaccharides > Disaccharides

The compound described above: Lactose
KEGG compound C00243
Also called: 1-beta-D-Galactopyranosyl-4-D-glucopyranose; beta-D-Gal-(1->4)-D-Glc; Milk sugar

[Comment]
- Same as: D00046 G10504

[Cross-references]
- CAS: 63-42-3
- PubChem: 3542
- ChEBI: 17716
- KNApSAcK: C00001136
- PDB-CCD: LAT[PDBj] LBT[PDBj]
- J-GLOBAL: J353.435I
